Alternate Carbon Metabolism

Organism: Mycoplasma genitalium G37
Source: MgenCyc 16.0

Identifier: ALT_CARBON_METABOLISM
Pathway class: Pathway

Steps:
1. D-Mannose 6-phosphate [c] <=> D-Mannose 1-phosphate [c] (EC 5.4.2.8; CpsG)
   enzyme: phosphomannomutase, encoded by phosphoglucomutase/phosphomannomutase, putative (MG_053); located in c
2. 2-Deoxy-D-ribose 5-phosphate [c] => acetaldehyde [c] + D-glyceraldehdye-3-phosphate [c] (EC 4.1.2.4; DeoC)
   enzyme: deoxyribose-phosphate aldolase, encoded by deoxyribose-phosphate aldolase (MG_050); located in c
3. Dihydroxyacetone [c] + phosphoenolpyruvate [c] => pyruvate [c] + Dihydroxyacetone phosphate [c] (EC 2.7.1.121; DhaK)
   enzyme: Dihydroxyacetone phosphotransferase, encoded by DAK2 phosphatase domain protein (MG_369); located in c
4. ATP [c] + D-Fructose 1-phosphate [c] => ADP [c] + D-Fructose 1,6-bisphosphate [c] + hydrogen ion [c] (EC 2.7.1.56; FruK1)
   enzyme: fructose-1-phosphate kinase, encoded by 1-phosphofructokinase, putative (MG_063); located in c
5. ATP [c] + D-Tagatose 6-phosphate [c] => ADP [c] + hydrogen ion [c] + D-Tagatose 1,6-biphosphate [c] (EC 2.7.1.144; FruK2)
   enzyme: tagatose-6-phosphate kinase, encoded by phosphoglucomutase/phosphomannomutase, putative (MG_053); located in c
6. UDP-galactose [c] <=> UDP-glucose [c] (EC 5.1.3.2; GalE)
   enzyme: UDPglucose 4-epimerase, encoded by UDP-glucose 4-epimerase (MG_118); cofactors: nicotinamide adenine dinucleotide, oxidized; located in c
7. ATP [c] + glycerol [c] => ADP [c] + Glycerol 3-phosphate [c] (EC 2.7.1.30; GlpK)
   enzyme: glycerol kinase, encoded by glycerol kinase (MG_038); located in c
8. D-Glucose 1-phosphate [c] <=> D-Glucose 6-phosphate [c] (EC 5.4.2.2; Pgm)
   enzyme: phosphoglucomutase, encoded by phosphoglucomutase/phosphomannomutase, putative (MG_053); located in c

Genes (6): phosphoglucomutase/phosphomannomutase, putative, deoxyribose-phosphate aldolase, DAK2 phosphatase domain protein, 1-phosphofructokinase, putative, UDP-glucose 4-epimerase, glycerol kinase
